TRIM56 (tripartite motif containing 56)
Signalling relations curated in SPIKE. Organism: Homo sapiens.

Interacts with: CNBP (Y2H) [PMID 17145710, 17353931]